MNXR201659: reaction in the MetaNetX namespace

Reaction: diphosphate (MNXM11) + (-)-astellatene (MNXM1377558) = (2E,6E,10E,14E)-geranylfarnesyl diphosphate (MNXM732668)
Mass and charge balanced.

The same reaction in each source database:
- Rhea 71991: (2E,6E,10E,14E)-geranylfarnesyl diphosphate = (-)-astellatene + diphosphate
